Drug group: Tianeptine
KEGG drug group DG00958

Members:
D02575  Tianeptine (INN)
D08589  Tianeptine sodium

Comment:
ATC code: N06AX14
